Regulon: HexR regulon
Organism: Aeromonas hydrophila subsp. hydrophila ATCC 7966
Source: RegPrecise 3
Regulator type: Transcription factor
Regulation mode: repressor (activator)
Size: 28 genes in 18 operons
Method: comparative genomics reconstruction; positions are relative to the first gene's start codon
Biological process: Central carbohydrate metabolism
Effector: 2-keto-3-deoxy-6-phosphogluconate
Regulator family: RpiR
Regulator locus tag: AHA_1350
Regulog: HexR - Psychromonadaceae/Aeromonadales

Regulated operons:
Operon tal
  Sites: ACGTAATAAAATTTCAA at -375 (score 4.4); TTGTAATTTTATTTCAG at -85 (score 4.8)
  tal (AHA_3140): Transaldolase (EC 2.2.1.2)
Operon grcA
  Site: ATGTAGTTAAATTACTA at -289 (score 4.6)
  grcA (AHA_3143): Autonomous glycyl radical cofactor
Operon ppc
  Site: ATGTAAGTAAGTTACAT at -205 (score 4.6)
  ppc (AHA_0591): Phosphoenolpyruvate carboxylase (EC 4.1.1.31)
Operon ptsH-ptsI-crr
  Site: TCGTTACTTTACAACAT at -97 (score 4.3)
  ptsH (AHA_3039): Phosphocarrier protein of PTS system
  ptsI (AHA_3040): Phosphoenolpyruvate-protein phosphotransferase of PTS system (EC 2.7.3.9)
  crr (AHA_3041): PTS system, glucose-specific IIA component (EC 2.7.1.69)
Operon ldhA
  Site: TTGTAATTTAACTACAT at -39 (score 5.3)
  ldhA (AHA_4145): D-lactate dehydrogenase (EC 1.1.1.28)
Operon mglB-mglA-mglC
  Site: TTGTTGCTATGTAACAG at -149 (score 4.7)
  mglB (AHA_4100): Galactose/methyl galactoside ABC transport system, D-galactose-binding periplasmic protein MglB (TC 3.A.1.2.3)
  mglA (AHA_4099): Galactose/methyl galactoside ABC transport system, ATP-binding protein MglA (EC 3.6.3.17)
  mglC (AHA_4098): Galactoside transport system permease protein mglC (TC 3.A.1.2.3)
Operon aceB-aceA
  Site: TTGTAATTTTATTACGT at -314 (score 4.8)
  aceB (AHA_2816): Malate synthase (EC 2.3.3.9)
  aceA (AHA_2817): Isocitrate lyase (EC 4.1.3.1)
Operon gltB-gltD
  Site: TGGTAAAATTACTACAA at -310 (score 4.4)
  gltB (AHA_2703): Glutamate synthase [NADPH] large chain (EC 1.4.1.13)
  gltD (AHA_2704): Glutamate synthase [NADPH] small chain (EC 1.4.1.13)
Operon pflA
  Site: ATGTAATAAAATAACGG at -42 (score 4.4)
  pflA (AHA_1689): Pyruvate formate-lyase activating enzyme (EC 1.97.1.4)
Operon focA-pflB
  Site: TTGTAGTAAAATTACAT at -106 (score 5.2)
  focA (AHA_1942): Formate efflux transporter (TC 2.A.44 family)
  pflB (AHA_1941): Pyruvate formate-lyase (EC 2.3.1.54)
Operon glpT
  Site: TTGTAATAAAACTGCAA at -151 (score 4.9)
  glpT (AHA_1650): Glycerol-3-phosphate transporter
Operon glk
  Sites: TTGTAATTTAGCTTCAG at -331 (score 4.8); ATGTTGCAAAGCAACAA at -148 (score 4.6)
  glk (AHA_1351): Glucokinase (EC 2.7.1.2)
Operon hexR
  Sites: TTGTTGCTTTGCAACAT at -209 (score 4.6); CTGAAGCTAAATTACAA at -26 (score 4.8)
  hexR (AHA_1350): Central carbohydrate metabolism transcription regulator HexR, RpiR family
Operon pykA
  Site: TTGTAATTTAGTAACAA at -111 (score 5.4)
  pykA (AHA_1349): Pyruvate kinase (EC 2.7.1.40)
Operon ackA-pta
  Site: TTGTTATTTTTCAACAA at -219 (score 4.7)
  ackA (AHA_0891): Acetate kinase (EC 2.7.2.1)
  pta (AHA_0890): Phosphate acetyltransferase (EC 2.3.1.8)
Operon eno
  Site: TTGTTGTTTTTTTACGA at -34 (score 4.4)
  eno (AHA_0821): Enolase (EC 4.2.1.11)
Operon pntA-pntB
  Site: TTGTAATAAAACTCCAA at -195 (score 5)
  pntA (AHA_4080): NAD(P) transhydrogenase alpha subunit (EC 1.6.1.2)
  pntB (AHA_4079): NAD(P) transhydrogenase subunit beta (EC 1.6.1.2)
Operon gapA-aldE
  Site: TTCTAGTAAATTTACAA at -58 (score 4.3)
  gapA (AHA_3618): NAD-dependent glyceraldehyde-3-phosphate dehydrogenase (EC 1.2.1.12)
  aldE (AHA_3619): Aldose 1-epimerase
